Gal-1- and Gal-3 pathways promoting EMT in fibrosis
Galectins in epithelial-mesenchymal transition: roles and mechanisms contributing to tissue repair, fibrosis and cancer metastasis. Elisa Perez-Moreno, et al. Biol Res. 2024;57(NA). PMC10993482, F4

Gal-1- and Gal-3 pathways promoting EMT in fibrosis. (a) Gal-1 promotes lung and sub-retinal fibrosis involving activation of a FAK/TGFR-β/Smad pathway, which in turn induces Gal-1 expression as positive feedback and is counteracted by Gal-1 inhibitor OTX008. This pathway most likely includes activation of β1-integrins upstream FAK. Intracellular Gal-1 interacts with FAK1 suggesting an additional intracellular unknown role. Indeed, TGFR-β/Smad can be directly stimulated by TGF-β with similar effects. In retinal epithelial cells Gal-1 activates VEGFR2-ERK to promote subretinal fibrosis (b) or can enhance the EMT phenotype induced by TGF-β/Smad signaling (c). (d) Gal-1 expression is enhanced in a cellular model of diabetic retinopathy promoting EMT-associated fibrosis through an unknown mechanism, which can be blocked by OTX008. Gal-3 interacts with TGF-βR contributing to the TGF-β1-induced EMT involved in lung and renal fibrosis. The pathway includes β-catenin and can be blocked by Gal-3 inhibitors TD139 (e) and MCP (f)

Candidate Homo sapiens genes, from OCR of the figure and alias matching: SMAD4, SMAD2, SMAD3, CTNNB1
